RHEA:44588: 1-(9Z-octadecenoyl)-sn-glycero-3-phospho-(1D-myo-inositol) + H2O = sn-glycero-3-phospho-1D-myo-inositol + (9Z)-octadecenoate + H(+)

Left side:
- 1-(9Z-octadecenoyl)-sn-glycero-3-phospho-(1D-myo-inositol) [1-oleoyl-sn-glycero-3-phospho-D-myo-inositol(1−)]: CHEBI:78762; formula C27H50O12P, charge -1; SMILES CCCCCCCC/C=C\CCCCCCCC(=O)OC[C@@H](O)COP(=O)([O-])O[C@@H]1[C@H](O)[C@H](O)[C@@H](O)[C@H](O)[C@H]1O
- H2O [water]: CHEBI:15377; formula H2O, charge 0; SMILES O
Right side:
- sn-glycero-3-phospho-1D-myo-inositol [1-(sn-glycero-3-O-phosphonato)-1D-myo-inositol]: CHEBI:58444; formula C9H18O11P, charge -1; SMILES O=P([O-])(OC[C@H](O)CO)O[C@@H]1[C@H](O)[C@H](O)[C@@H](O)[C@H](O)[C@H]1O
- (9Z)-octadecenoate [oleate]: CHEBI:30823; formula C18H33O2, charge -1; SMILES CCCCCCCC/C=C\CCCCCCCC(=O)[O-]
- H(+) [hydron]: CHEBI:15378; formula H, charge 1; SMILES [H+]
Reaction SMILES (left to right): CCCCCCCC/C=C\CCCCCCCC(=O)OC[C@@H](O)COP(=O)([O-])O[C@@H]1[C@H](O)[C@H](O)[C@@H](O)[C@H](O)[C@H]1O.[H]O[H]>>O=P([O-])(OC[C@H](O)CO)O[C@@H]1[C@H](O)[C@H](O)[C@@H](O)[C@H](O)[C@H]1O.CCCCCCCC/C=C\CCCCCCCC(=O)[O-].[H+]
Status: approved, chemically balanced.
Gene Ontology function: GO:0120561 phosphatidylinositol lysophospholipase A1 activity
Specific form of: a 1-acyl-sn-glycero-3-phospho-(1D-myo-inositol) + H2O = sn-glycero-3-phospho-1D-myo-inositol + a fatty acid + H(+) (RHEA:32987)

Enzymes curated in Swiss-Prot (8 proteins, 8 organisms):
- Mus musculus (Mouse): Abhd12, Lysophosphatidylserine lipase ABHD12 (Q99LR1; physiological direction left-to-right; experimental; PMID:23297193)
- Bos taurus (Bovine): ABHD12, Lysophosphatidylserine lipase ABHD12 (Q08DW9; by similarity)
- Danio rerio (Zebrafish) (Brachydanio rerio): abhd12, Lysophosphatidylserine lipase ABHD12 (Q08C93; by similarity)
- Gallus gallus (Chicken): ABHD12, Lysophosphatidylserine lipase ABHD12 (Q5ZIN0; by similarity)
- Homo sapiens (Human): ABHD12, Lysophosphatidylserine lipase ABHD12 (Q8N2K0; by similarity)
- Macaca fascicularis (Crab-eating macaque) (Cynomolgus monkey): ABHD12, Lysophosphatidylserine lipase ABHD12 (Q4R766; by similarity)
- Rattus norvegicus (Rat): Abhd12, Lysophosphatidylserine lipase ABHD12 (Q6AYT7; by similarity)
- Xenopus tropicalis (Western clawed frog) (Silurana tropicalis): abhd12, Lysophosphatidylserine lipase ABHD12 (B4F753; by similarity)

Literature: PMID:38447580, PMID:23297193
